MNXR153028: L-asparagine:tRNA(Asn) ligase (AMP-forming)

Reaction: L-asparagine + ATP + tRNAAsn = diphosphate + AMP + L-Asparaginyl-tRNA(Asn)
Not balanced or not checked.
Compounds:
- L-asparagine (MNXM1107821; chebi:58048), C4H8N2O3, charge 0, SMILES NC(=O)C[C@H]([NH3+])C(=O)[O-]
- ATP (MNXM3; chebi:30616), C10H12N5O13P3, charge -4, SMILES NC1=NC=NC2=C1N=CN2[C@@H]1O[C@H](COP(=O)([O-])OP(=O)([O-])OP(=O)([O-])[O-])[C@@H](O)[C@H]1O
- tRNAAsn (MNXM90665; metacycM:ASN-tRNAs), C28H34N11O21P3*, charge -3, SMILES [*]OP(=O)([O-])OC[C@H]1O[C@@H](N2C=CC(N)=NC2=O)[C@H](O)[C@@H]1OP(=O)([O-])OC[C@H]1O[C@@H](N2C=CC(N)=NC2=O)[C@H](O)[C@@H]1OP(=O)([O-])OC[C@H]1O[C@@H](N2C=NC3=C(N)N=CN=C32)[C@H](O)[C@@H]1O
- diphosphate (MNXM11; chebi:33019), HO7P2, charge -3, SMILES [H]OP(=O)([O-])OP(=O)([O-])[O-]
- AMP (MNXM728294; chebi:456215), C10H12N5O7P, charge -2, SMILES NC1=NC=NC2=C1N=CN2[C@@H]1O[C@H](COP(=O)([O-])[O-])[C@@H](O)[C@H]1O
- L-Asparaginyl-tRNA(Asn) (MNXM741176; keggC:C03402), C19H31N2O18P2*3, charge 0, SMILES [*][C@@H]1O[C@H](COP(=O)(O)O[C@H]2[C@@H](O)[C@H]([*])O[C@@H]2COP(=O)(O)O[C@H]2[C@@H](O)[C@H]([*])O[C@@H]2CO)[C@@H](OC(=O)[C@@H](N)CC(N)=O)[C@H]1O
EC numbers: 6.1.1.22 (asparagine--tRNA ligase)

The same reaction in each source database:
- KEGG R03648 (L-asparagine:tRNA(Asn) ligase (AMP-forming)): ATP + L-Asparagine + tRNA(Asn) <=> AMP + Diphosphate + L-Asparaginyl-tRNA(Asn)
